capsular polysaccharide biosynthetic gene cluster from Mannheimia haemolytica (MIBiG BGC0000736)

Organism: Mannheimia haemolytica (NCBI taxon 75985)
Biosynthetic class: saccharide
Locus: AF170495.1
Annotation: completeness unknown, quality questionable.

Compounds
- capsular polysaccharide

Genes, in cluster order
- cpxA (AAF08240.1): CpxA. predicted role: transport
- cpxB (AAF08241.1): CpxB
- cpxC (AAF08242.1): CpxC
- cpxD (AAF08243.1): CpxD. predicted role: transport; domains Poly_export
- AAF08244.1: unknown
- AAF08245.1: unknown
- AAF08246.1: unknown
- AAF08247.1: unknown
- wecB (AAF08248.1): UDP-N-acetylglucosamine-2-epimerase. predicted role: biosynthetic, additional
- wecC (AAF08249.1): UDP-N-acetylmannosamine dehydrogenase. predicted role: biosynthetic, additional; domains Epimerase_2
- phyA (AAF08250.1): PhyA. predicted role: biosynthetic, additional; domains Capsule_synth
- phyB (AAF08251.1): PhyB. predicted role: biosynthetic, additional; domains Capsule_synth

References: PMID 11401986